Organism: Homo sapiens
Source: CORUM
Cell line: Sf9 cells
Purification: coimmunoprecipitation
Reference: PMID 25733868

Subunits (3):
- GNB1 (G protein subunit beta 1): Guanine nucleotide-binding protein G(I)/G(S)/G(T) subunit beta-1
- GNAS (GNAS complex locus): Guanine nucleotide-binding protein G(s) subunit alpha isoforms short
- GNG13 (G protein subunit gamma 13): Guanine nucleotide-binding protein G(I)/G(S)/G(O) subunit gamma-13

Complex: Heterotrimeric G protein complex (GNAS-L, GNB1, GNG13)
GNAS is alternatively spliced, the variant in this complex is GNAS-L.
Synonyms: GNAS-L-GNB1-GNG13 complex; G protein alpha-beta-gamma trimer; G-protein alpha(s)-L-beta1-gamma13 complex
Functions: heterotrimeric G-protein complex; signal transduction; regulation of G protein-coupled receptor signaling pathway
